Target: CD74+CXCR2
Organism: Homo sapiens
Identifier: complex of P04233_P25025

Regulation collected from pathway and interaction resources:
MIF (Macrophage migration inhibitory factor) acts on CD74+CXCR2 [CellChatDB, Cellinker; PMID 26175090, 29637711, 24760155, 26412712]

Intercellular roles and location: adhesion, cell adhesion, cell surface, extracellular, intracellular, plasma membrane, receptor, transmembrane